microRNA: hsa-miR-6771-5p
Species: Mus musculus
Database: miRTarBase
Content: experimentally tested microRNA to target interactions; genes are those of the organism named

Weak evidence from HITS-CLIP聽, PMID 24038734 (1):
- Vav3 (vav guanine nucleotide exchange factor 3)
